Reaction: 3-hydroxybenzoate + 2 H(+) + phenylacetylglycine = 3-[(Phenylacetyl)glycyl]oxybenzoic acid + H2O
Mass and charge balanced.
Compounds:
- 3-hydroxybenzoate (MNXM1091763; chebi:16193), C7H5O3, charge -1, SMILES O=C([O-])C1=CC=CC(O)=C1
- H(+) (MNXM1; mnx:PROTON), H, charge 1, SMILES [H+]
- phenylacetylglycine (MNXM4775; chebi:60874), C10H10NO3, charge -1, SMILES O=C([O-])CNC(=O)CC1=CC=CC=C1
- 3-[(Phenylacetyl)glycyl]oxybenzoic acid (MNXM166116; sabiorkM:18779), C17H15NO5, charge 0, SMILES O=C(CN=C(O)CC1=CC=CC=C1)OC1=CC=CC(C(=O)O)=C1
- H2O (WATER; mnx:WATER), H2O, charge 0, SMILES [H]O[H]

The same reaction in each source database:
- SABIO-RK: H2O + 3-[(Phenylacetyl)glycyl]oxybenzoic acid = 3-Hydroxybenzoate + Phenylacetylglycine

Names: beta-lactamase
EC numbers: 3.5.2.6 (beta-lactamase)
Source identifiers: SABIO-RK 6707
MetaNetX MNXR132893
